SMG6 (Smg-6 homolog, nonsense mediated mRNA decay factor (C. elegans))
Signalling relations curated in SPIKE. Organism: Homo sapiens.

Interacts with: NLK (IP) [PMID 16713569]